Pathway figure: Pathway for the synthesis of ectoine and hydroxyectoine and design of a recombinant cell factory for the production of ectoines
Paper: Tinkering with Osmotically Controlled Transcription Allows Enhanced Production and Excretion of Ectoine and Hydroxyectoine from a Microbial Cell Factory. Laura Czech, et al. Appl Environ Microbiol. 2018 Jan 15;84(2):e01772-17. PMC5752866, FIG 1

Caption: Pathway for the synthesis of ectoine and hydroxyectoine and design of a recombinant cell factory for the production of ectoines. (A) Biosynthetic route for ectoine and its derivative 5-hydroxyectoine from l-aspartate. The relevant data for the enzymes and metabolites involved in this process were compiled from the literature (, , , ). (B) The E. coli cell factory carries a low-copy-number plasmid harboring the ectABCD-ask_ect gene cluster from P. stutzeri A1501 () under the control of its authentic and osmotically inducible promoter (P_ect) (). This plasmid (pLC68) is a derivative of the cloning vector pHSG575 (), which carries a lac promoter (P_lac) that is constitutively expressed in all the E. coli strains used in this study, as they carry a deletion of the entire lac operon, including that of the lacI regulatory gene. ProP and ProU are osmotically inducible transport systems for osmostress protectants; ProP is a member of the MFS family (), and ProU is a binding-protein-dependent ABC transporter (). The presumed ectoine/hydroxyectoine efflux system is shown as a yellow box; its molecular identity is unknown. The trimeric OmpC and OmpF proteins (represented here as monomers) function as general porins that are inserted into the E. coli outer membrane. IM, inner membrane; OM, outer membrane.
